NEK6: pathway-derived functional interactions
Reactome functional interaction network. Organism: Homo sapiens.

NEK6 acts on [catalysis] AAAS, NDC1, NUP107, NUP133, NUP153, NUP155, NUP160, NUP188, NUP205, NUP210, NUP214, NUP35, NUP37, NUP42, NUP43, NUP50, NUP54, NUP58, NUP62, NUP85, NUP88, NUP93, NUP98, POM121, POM121C, RAE1, RANBP2, SEC13, SEH1L, TPR.
NEK6 is acted on by [expression control] CCNT2, EP300, JUN, MEF2A, MEF2C, NFKB1, RAD21, SMC3.
NEK6 is functionally linked, without direction, to [catalysis, inhibition] EML4.
NEK6 is functionally linked, without direction, to [same complex, shared input] NEK9.